# DDAH2 (DDAH family member 2, ADMA-independent)

Organism: Homo sapiens
Source: PhosphoSitePlus regulatory sites

Modified sites with a known effect (5):
- T203 phosphorylation: VRAMAVLtDHPYASL | function: intracellular localization; phosphorylation; enzymatic activity, induced | process: signaling pathway regulation | note: regulates RLR signaling, regulates DRP1 anf IRF3 phosphorylation | PMID 33850055
- Y207 phosphorylation: AVLTDHPyASLTLPD | function: enzymatic activity, inhibited | PMID 27838434
- T211 phosphorylation: DHPYASLtLPDDAAA | function: intracellular localization; phosphorylation; enzymatic activity, induced | process: signaling pathway regulation | note: regulates RLR signaling, regulates DRP1 anf IRF3 phosphorylation | PMID 33850055
- S245 phosphorylation: GGGDLPNsQEALQKL | function: intracellular localization; phosphorylation; enzymatic activity, induced | process: signaling pathway regulation | note: regulates RLR signaling, regulates DRP1 anf IRF3 phosphorylation | PMID 33850055
- S253 phosphorylation: QEALQKLsDVTLVPV | function: intracellular localization; phosphorylation; enzymatic activity, induced | process: signaling pathway regulation | note: regulates RLR signaling, regulates DRP1 anf IRF3 phosphorylation | PMID 33850055

Protein type: Apoptosis; EC 3.5.3.18; Hydrolase
UniProt: O95865
